Organism: Cereibacter sphaeroides (strain KD131 / KCTC 12085) (Rhodobacter sphaeroides)

Sub-pathway: sn-glycerol 3-phosphate from glycerol
Step 1 of 1: Glycerol kinase, gene glpK (RSKD131_0976), UniProt B9KRP4, EC 2.7.1.30
  glycerol + ATP = sn-glycerol 3-phosphate + ADP + H(+) [RHEA:21644]
  Regulation: Inhibited by fructose 1,6-bisphosphate (FBP).
  Function: Key enzyme in the regulation of glycerol uptake and metabolism. Catalyzes the phosphorylation of glycerol to yield sn-glycerol 3-phosphate.
  Evidence for the pathway: by sequence model

Pathway: glycerol degradation via glycerol kinase pathway (polyol metabolism) in Cereibacter sphaeroides (strain KD131 / KCTC 12085) (Rhodobacter sphaeroides).
